Regulon: RutR regulon
Species: Pseudomonas stutzeri A1501
Database: RegPrecise 3
Biological process: Pyrimidine utilization
Effector: Uracil
Regulator family: TetR
Regulator locus tag: PST_2863
Regulog: RutR - Pseudomonadaceae
Regulator type: Transcription factor
Regulation mode: repressor
Size: 4 genes in 3 operons
Method: comparative genomics reconstruction; positions are relative to the first gene's start codon

Regulated operons:
- upp-uraA. Site: ACCTGACCGAACAGACTACT at -159 (score 5.3). Genes: upp (PST_3175): Uracil phosphoribosyltransferase (EC 2.4.2.9); uraA (PST_3176): Uracil permease.
- pbuT3. Site: TCCTGACCTTTCGGTCAACT at -63 (score 5.1). Genes: pbuT3 (PST_3090): Xanthine/uracil permease.
- tsx. Sites: AGCTGACGCATCGGTCAGGT at -224 (score 5.1); GCCTGACCGCTTGGACAACT at -58 (score 5.5). Genes: tsx (PST_2862): Nucleoside-binding outer membrane protein.
